Target: IGSF3
Organism: Homo sapiens
Identifier: O75054
Protein name: Immunoglobulin superfamily member 3

Regulation collected from pathway and interaction resources:
1. FOXP3 (Forkhead box protein P3) induces transcription of IGSF3 [HTRIdb, IntAct; PMID 25567984, 20554955]
2. AR (Androgen receptor) regulates transcription of IGSF3 [HTRIdb; PMID 20610535]
3. E2F4 (Transcription factor E2F4) regulates transcription of IGSF3 [HTRIdb; PMID 17531812]

Intercellular roles and location: adhesion, cell adhesion, cell surface, intracellular, plasma membrane, plasma membrane transmembrane, receptor, transmembrane